Pathway figure: Schematic diagram of the FOXM1/Beta-Catenin complex in human osteosarcoma cells
Paper: DNA Methylation Mediated Down-Regulation of miR-370 Regulates Cell Growth through Activation of the Wnt/β-Catenin Signaling Pathway in Human Osteosarcoma Cells. Wentao Zhang, et al. Int J Biol Sci. 2017;13(5):561-573. PMC5441174, F7
Possible Homo sapiens genes, matched automatically to the figure's text: FOXM1, CTNNB1, CCND1, TCF4

Caption: Schematic diagram of the FOXM1/β-Catenin complex in human osteosarcoma cells. Elevated DNA methylation in the upstream region of miR-370 results in its down-regulation, which leads to up-regulation of FOXM1 gene. FOXM1 directly binds β-Catenin to form a complex and helps β-Catenin to translocate from the cytoplasm to the nucleus, where the FOXM1-β-Catenin complex interacts with the T-cell factor/lymphoid enhancer factor (TCF/LEF) transcription factors, up-regulating the expression of downstream target genes of the Wnt/β-Catenin pathway such as c-Myc and Cyclin D1.
